EC 1.3.1.83: geranylgeranyl diphosphate reductase

Other names: geranylgeranyl reductase
Class: Oxidoreductases (EC 1.-.-.-) > Acting on the CH-CH group of donors (EC 1.3.-.-) > With NAD(+) or NADP(+) as acceptor (EC 1.3.1.-)
Reaction catalysed:
- phytyl diphosphate + 3 NADP(+) = geranylgeranyl diphosphate + 3 NADPH + 3 H(+)
Rhea reactions: phytyl diphosphate + 3 NADP(+) = geranylgeranyl diphosphate + 3 NADPH + 3 H(+) (RHEA:26229)
Comments:
- This enzyme also acts on geranylgeranyl-chlorophyll a.
- The reaction occurs in three steps.
- Which order the three double bonds are reduced is not known.
Pathways recorded on its proteins:
- Porphyrin-containing compound metabolism; chlorophyll biosynthesis (4)
- Cofactor biosynthesis; tocopherol biosynthesis (4)

Swiss-Prot proteins (4 in 4 organisms):
- Arabidopsis thaliana (Mouse-ear cress): CHLP (Q9CA67)
- Nicotiana tabacum (Common tobacco): CHLP (Q9ZS34)
- Oryza sativa subsp. japonica (Rice): CHLP (Q6Z2T6)
- Synechocystis sp. (strain ATCC 27184 / PCC 6803 / Kazusa): chlP (Q55087)
